Organism: Homo sapiens
Source: UniProt tissue, tissue

Members (48):
AMBP, APCS, AZGP1, BCAN, CCBE1, CCK, CD44, CD74, CHGA, CHGB, COL15A1, COL5A3, CSPG5, CST1, CST4, DCD, DCN, DNASE1, FCER2, FN1, GALC, GALNT2, GC, HAMP, HSPG2, IFNAR2, IL6R, KLK6, LAMA4, LGALS3BP, LTF, MEPE, NAXE, NPPA, NPW, PGRMC1, PGRMC2, PLXDC1, PRG2, RARRES1, RBP4, SCG3, SERPINA5, SLURP1, SPP1, TFF1, TMEM119, VCAN

Category: Urine